D-apionate degradation II (RLP decarboxylase) (MetaCyc pathway; reactions matched in BKMS-react)

1. L-erythrulose 1-phosphate = D-erythrulose 4-phosphate
   enzyme: L-erythrulose 1-phosphate isomerase (EC 5.3.1.33)
   note: natural substrates
   ids: MetaCyc RXN-17772; BRENDA BR51725
2. D-Apionate + NAD+ <=> 3-Oxoisoapionate + NADH + H+
   enzyme: D-apionate oxidoisomerase (EC 1.1.1.421)
   note: natural substrates
   ids: MetaCyc RXN-20933
3. D-erythrulose 4-phosphate = D-erythrose 4-phosphate
   enzyme: ribulose-phosphate 3-epimerase (EC 5.1.3.1) [Homo sapiens RPEL1, RPE; Mus musculus Rpe; Saccharomyces cerevisiae S288C RPE1; Escherichia coli K-12 rpe; Arabidopsis thaliana RPE; Bacillus subtilis subsp. subtilis str. 168 rpe]; D-erythrulose 4-phosphate isomerase (EC 5.3.1.34)
   note: natural substrates
   ids: MetaCyc RXN-17762; BRENDA BR51726
4. ATP + 3-Oxoisoapionate <=> ADP + 3-Oxoisoapionate 4-phosphate
   enzyme: 3-oxoisoapionate kinase (EC 2.7.1.231)
   note: natural substrates
   ids: MetaCyc RXN-20934; BRENDA BR53080
5. 3-Oxoisoapionate 4-phosphate <=> Erythrulose 1-phosphate + CO2
   enzyme: 3-oxoisoapionate-4-phosphate decarboxylase (EC 4.1.1.121)
   note: natural substrates
   ids: MetaCyc RXN-20935; BRENDA BR53087
Gene names in square brackets are Swiss-Prot proteins with that EC number.